MNXR107327: steroid,NADPH-hemoprotein reductase:oxygen oxidoreductase (17alpha-hydroxylating)

Reaction: 17alpha-hydroxy steroid (MNXM15349) + [Oxidized NADPH---hemoprotein reductase] (MNXM729103) + H2O (WATER) = [Reduced NADPH---hemoprotein reductase] (MNXM728239) + O2 (MNXM735438) + Steroid (MNXM739431)
Not balanced or not checked.
Compounds:
- 17alpha-hydroxy steroid (MNXM15349; chebi:35342)
- [Oxidized NADPH---hemoprotein reductase] (MNXM729103; keggC:C03161)
- H2O (WATER; mnx:WATER), H2O, charge 0, SMILES [H]O[H]
- [Reduced NADPH---hemoprotein reductase] (MNXM728239; keggC:C03024)
- O2 (MNXM735438; chebi:15379), O2, charge 0, SMILES O=O
- Steroid (MNXM739431; keggC:C00377)
EC numbers: 1.14.14.19 (steroid 17alpha-monooxygenase)

The same reaction in each source database:
- KEGG R02131 (steroid,NADPH-hemoprotein reductase:oxygen oxidoreductase (17alpha-hydroxylating)): Steroid + [Reduced NADPH---hemoprotein reductase] + Oxygen <=> 17alpha-Hydroxysteroid + [Oxidized NADPH---hemoprotein reductase] + H2O
